Soil Pollutants
Caenorhabditis elegans, Comparative Toxicogenomics Database, MeSH D012989

Soil Pollutants results in increased expression of mRNA:
- cyp-34A9, gpx-5, gst-1, hsp-16.2, hsp-6 (PMID 23081760)
